Organism: Homo sapiens
Source: DisGeNet, disease

Members (11):
1. ADH1B, ALOX5AP, F2, F5, HBA2, NOS3, NPY, PLAT, PLAU, PRKCH, VDR

Category: Anterior Choroidal Artery Infarction